Koduru2022 - Lactobacillus casei LC5 (BioModels MODEL2210190003): Not in pathways
Organism: Lacticaseibacillus casei
56 reactions and 61 genes.

1. ADP-ribose diphosphatase, EC 3.6.1.13
   ADPribose + H2O -> AMP + 2 H+ + alpha-D-Ribose 5-phosphate  (cytosol)
   Genes: COBRAProtein69 [BGL52_RS06770] or COBRAProtein68 [BGL52_RS04505] or COBRAProtein70 [BGL52_RS07515] or COBRAProtein67 [BGL52_RS00580] or COBRAProtein71 [BGL52_RS14975]

2. pseudouridylate synthase, EC 4.2.1.70
   alpha-D-Ribose 5-phosphate + Uracil -> H2O + Pseudouridine 5'-phosphate  (cytosol)
   Genes: COBRAProtein452 [BGL52_RS04495] or COBRAProtein456 [BGL52_RS08105] or COBRAProtein453 [BGL52_RS04565] or COBRAProtein455 [BGL52_RS07595] or COBRAProtein457 [BGL52_RS08965] or COBRAProtein458 [BGL52_RS12600] or COBRAProtein454 [BGL52_RS07175]

3. Asparaginyl-tRNA hydrolase, EC 3.1.1.29
   L-Asparaginyl-tRNA(Asn) + H2O -> L-Asparagine + 2 H+ + tRNA(Asp)  (cytosol)
   Genes: COBRAProtein102 [BGL52_RS13015]

4. ferrocytochrome-c:hydrogen-peroxide oxidoreductase, EC 1.11.1.5
   2 Ferrocytochrome_c + Hydrogen peroxide + 2 H+ <-> 2 Ferricytochrome_c + 2 H2O  (cytosol)
   Genes: COBRAProtein126 [BGL52_RS03415]

5. D-Alanine:poly(ribitol phosphate) ligase (AMP-forming), EC 6.1.1.13
   D-Alanine + ATP + poly(ribitol phosphate) -> O-D-alanyl-poly(ribitol phosphate) + AMP + Diphosphate  (cytosol)
   Genes: (COBRAProtein161 [BGL52_RS03675] or COBRAProtein163 [BGL52_RS03685]) and COBRAProtein161 [BGL52_RS03675] Closed in the default model.

6. exopolyphosphatase, EC 3.6.1.11
   H2O + Polyphosphate -> 2 H+ + Phosphate  (cytosol)
   Genes: COBRAProtein194 [BGL52_RS13375] or COBRAProtein195 [BGL52_RS13385]

7. carbonate dehydratase (HCO3 equilibration reaction), EC 4.2.1.1
   CO2 + H2O <-> H+ + Bicarbonate  (cytosol)
   Genes: COBRAProtein307 [BGL52_RS02840]

8. myo-inositol 1-phosphatase, EC 3.1.3.25
   H2O + 1D-myo-Inositol 1-phosphate -> myo-Inositol + Phosphate  (cytosol)
   Genes: COBRAProtein362 [BGL52_RS06905]

9. MoaD:cysteine sulfur transferase
   MPT synthase small subunit MoaD + ATP + L-Cysteine + H2O -> MPT synthase sulfurylated small subunit (MoaD-SH) + AMP + Diphosphate + L-Serine  (cytosol)
   Genes: (COBRAProtein369 [BGL52_RS06560] and COBRAProtein368 [BGL52_RS06555]) or (COBRAProtein371 [BGL52_RS06795] and COBRAProtein370 [BGL52_RS06785])

10. nh4 Dissociation extracellular
   Ammonium -> H+ + Ammonia  (unknownCompartment2) Closed in the default model.

11. NADH oxidase (H2O2 forming), EC 1.6.3.3
   H+ + NADH + O2 -> Hydrogen peroxide + NAD+  (cytosol)
   Genes: COBRAProtein384 [BGL52_RS01495]

12. NADH oxidase (H2O forming), EC 1.6.3.3
   2 H+ + 2 NADH + O2 -> 2 H2O + 2 NAD+  (cytosol)
   Genes: COBRAProtein384 [BGL52_RS01495]

13. 2-nitropropane dioxygenase, EC 1.13.11.32
   2 2-Nitropropane + O2 -> 2 Acetone + 2 H+ + 2 Nitrite  (cytosol)
   Genes: COBRAProtein192 [BGL52_RS10645]

14. NADH peroxidase, EC 1.11.1.1
   Hydrogen peroxide + H+ + NADH -> 2 H2O + NAD+  (cytosol)
   Genes: COBRAProtein385 [BGL52_RS02185]

15. phosphoglycolate phosphatase, EC 3.1.3.18
   2-Phosphoglycolate + H2O -> Glycolate + Phosphate  (cytosol)
   Genes: COBRAProtein415 [BGL52_RS03065]

16. inorganic diphosphatase, EC 3.6.1.1
   H2O + Diphosphate -> H+ + 2 Phosphate  (cytosol)
   Genes: COBRAProtein433 [BGL52_RS07395]

17. polyphosphate kinase, EC 2.7.4.1
   ATP + Diphosphate -> ADP + Inorganic triphosphate  (cytosol)
   Genes: COBRAProtein436 [BGL52_RS13380]

18. thioredoxin reductase (NADPH), EC 1.8.1.9
   H+ + NADPH + Oxidized thioredoxin -> NADP+ + Reduced thioredoxin  (cytosol)
   Genes: COBRAProtein502 [BGL52_RS03845] or COBRAProtein503 [BGL52_RS04805]

19. Ferredoxin reductase (NADPH), EC 1.8.1.2
   2 Oxidized ferredoxin + H+ + NADPH <-> 2 Reduced ferredoxin + NADP+  (cytosol)
   Genes: COBRAProtein502 [BGL52_RS03845]

20. cysteine desulfurase, EC 2.8.1.7
   L-Cysteine + [2Fe-1S] desulfurated iron-sulfur cluster -> L-Alanine + [2Fe-2S] iron-sulfur cluster  (cytosol)
   Genes: COBRAProtein368 [BGL52_RS06555] or COBRAProtein370 [BGL52_RS06785] or COBRAProtein538 [BGL52_RS06285]

21. aryl-alcohol dehydrogenase, EC 1.1.1.90
   H+ + NADH + Phenylacetaldehyde <-> NAD+ + Phenylethyl alcohol  (cytosol)
   Genes: COBRAProtein554 [BGL52_RS13495] or COBRAProtein555 [BGL52_RS15005]

22. acylphosphatase, EC 3.6.1.7
   3-Phospho-D-glyceroyl phosphate + H2O -> 3-Phospho-D-glycerate + H+ + Phosphate  (cytosol)
   Genes: COBRAProtein61 [BGL52_RS08660]

23. alcohol dehydrogenase (glycerol), EC 1.1.1.1
   D-Glyceraldehyde + H+ + NADH <-> Glycerol + NAD+  (cytosol)
   Genes: COBRAProtein40 [BGL52_RS03570]

24. carboxylic acid dissociation, EC 4.2.1.1
   CO2 + H2O <-> Carbonic acid  (cytosol)
   Genes: COBRAProtein307 [BGL52_RS02840]

25. hydrolysis of Leucylleucine in the small intestine for cellular uptake, EC 3.4.11.1
   H2O + Leucylleucine <-> 2 L-Leucine  (cytosol)
   Genes: COBRAProtein556 [BGL52_RS11865]

26. UDPglucose:poly(glycerol-phosphate) alpha-D-glucosyltransferase, EC 2.4.1.52
   glycp + UDPglucose <-> gglycp + H+ + UDP  (cytosol)

27. Acyl CoA hydrolase
   c11mdd2coa + H2O <-> c11mdd2ena + CoA  (cytosol)
   Genes: COBRAProtein590 [BGL52_RS09930]

28. aldehyde dehydrogenase (D-glyceraldehyde, NAD), EC 1.2.1.3
   D-Glyceraldehyde + H2O + NAD+ -> (R)-Glycerate + 2 H+ + NADH  (cytosol)
   Genes: COBRAProtein491 [BGL52_RS11415]

29. glycerate kinase, EC 2.7.1.31
   ATP + (R)-Glycerate -> 3-Phospho-D-glycerate + ADP + H+  (cytosol)
   Genes: COBRAProtein689 [BGL52_RS01850]

30. Choline dehydrogenase, EC 1.1.99.1
   Choline + NAD+ <-> Betaine aldehyde + H+ + NADH  (cytosol)
   Genes: COBRAProtein40 [BGL52_RS03570]

31. cobyrinate L glutamine amido ligase ADP forming, EC 6.3.5.11
   2 ATP + Cobyrinate + 2 L-Glutamine + 2 H2O <-> 2 ADP + Cob(II)yrinate a,c diamide + 2 L-Glutamate + 2 H+ + 2 Phosphate  (cytosol)
   Genes: COBRAProtein596 [BGL52_RS10800]

32. galactarate hydro lyase 5 dehydro 4 deoxy D glucarate forming, EC 4.2.1.42
   D-Galactarate -> 5-Dehydro-4-deoxy-D-glucarate + H2O  (cytosol)
   Genes: COBRAProtein495 [BGL52_RS10275]

33. hydroxypyruvate carboxy lyase glycolaldehyde forming, EC 4.1.1.40
   H+ + Hydroxypyruvate <-> CO2 + Glycolaldehyde  (cytosol)
   Genes: COBRAProtein35 [BGL52_RS06435]

34. ATP D ribose 5 phosphate 1 phosphotransferase, EC 2.7.4.23
   ATP + alpha-D-Ribose 1-phosphate <-> ADP + H+ + D-Ribose 1,5-bisphosphate  (cytosol)
   Genes: COBRAProtein190 [BGL52_RS06120]

35. lactaldehyde dehydrogenase, EC 1.2.1.21
   H2O + L-Lactaldehyde + NAD+ <-> 2 H+ + L-Lactate + NADH  (cytosol)

36. 2-dehydro-3-deoxygluconokinase, EC 2.7.1.45
   2-Dehydro-3-deoxy-D-galactonate + ATP -> 2-Dehydro-3-deoxy-D-galactonate 6-phosphate + ADP + H+  (cytosol)
   Genes: COBRAProtein168 [BGL52_RS01205]

37. 2 dehydro 3 deoxy phosphogluconate aldolase
   2-Dehydro-3-deoxy-D-galactonate 6-phosphate -> Glyceraldehyde 3-phosphate + Pyruvate  (cytosol)
   Genes: COBRAProtein624 [BGL52_RS00200] or COBRAProtein625 [BGL52_RS13780]

38. N5 carboxyethyl ornithine synthase
   H+ + NADPH + L-Ornithine + Pyruvate <-> N5 L 1 carboxyethyl L ornithine + H2O + NADP+  (cytosol)
   Genes: COBRAProtein591 [BGL52_RS10950]

39. 2 dehydro 3 deoxy phosphogluconate aldolase, EC 4.1.2.14
   2-Dehydro-3-deoxy-D-gluconate 6-phosphate -> Glyceraldehyde 3-phosphate + Pyruvate  (cytosol)
   Genes: COBRAProtein624 [BGL52_RS00200] or COBRAProtein625 [BGL52_RS13780]

40. 2',3'-Cyclic UMP 3'-nucleotidohydrolase
   2(dash) 3(dash) Cyclic UMP + H2O <-> 3(dash)-UMP + H+  (cytosol)
   Genes: COBRAProtein629 [BGL52_RS04675]

41. 2',3'-Cyclic CMP 3'-nucleotidohydrolase
   2(dash) 3(dash) Cyclic CMP + H2O <-> 3(dash)-CMP + H+  (cytosol)
   Genes: COBRAProtein629 [BGL52_RS04675]

42. 2',3'-Cyclic AMP 3'-nucleotidohydrolase
   2(dash) 3(dash) Cyclic AMP + H2O <-> 3(dash)-AMP + H+  (cytosol)
   Genes: COBRAProtein629 [BGL52_RS04675]

43. 2',3'-Cyclic GMP 3'-nucleotidohydrolase
   2(dash) 3(dash) Cyclic GMP + H2O <-> 3(dash)-GMP + H+  (cytosol)
   Genes: COBRAProtein629 [BGL52_RS04675]

44. acetyl-CoA:phosphinothricin N-acetyltransferase
   Acetyl-CoA + Glufosinate <-> CoA + N-acetylphosphinothricin  (cytosol)
   Genes: COBRAProtein630 [BGL52_RS13395]

45. coproporphyrinogen oxidase, EC 1.3.3.3
   Coproporphyrinogen III + 2 H+ + O2 -> 2 CO2 + 2 H2O + Protoporphyrinogen IX  (cytosol)
   Genes: COBRAProtein438 [BGL52_RS08095]

46. Spermidine acetyltransferase, EC 2.3.1.57
   Acetyl-CoA + Spermidine -> N1-Acetylspermidine + CoA + H+  (cytosol)
   Genes: COBRAProtein649 [BGL52_RS15195]

47. Spermidine acetyltransferase N8, EC 2.3.1.57, 2.6.1.29
   Acetyl-CoA + Spermidine -> N8-Acetylspermidine + CoA + H+  (cytosol)
   Genes: COBRAProtein649 [BGL52_RS15195]

48. ferroxidase, EC 1.16.3.1
   4 Fe2 + 4 H+ + O2 -> 4 Fe3 + 2 H2O  (cytosol)
   Genes: COBRAProtein655 [BGL52_RS00405]

49. isochorismatase, EC 3.3.2.1
   H2O + Isochorismate -> 2 3 Dihydro 2 3 dihydroxybenzoate + Pyruvate  (cytosol)
   Genes: COBRAProtein632 [BGL52_RS14600]

50. D mannonate hydrolyase, EC 4.2.1.8
   D-Mannonate -> 2-Dehydro-3-deoxy-D-gluconate + H2O  (cytosol)
   Genes: COBRAProtein681 [BGL52_RS00215]

51. sedoheptulose 7 phosphate isomerase, EC 5.3.1.28
   Sedoheptulose 7-phosphate <-> D Glycero D manno heptose 7 phosphate  (cytosol)
   Genes: COBRAProtein666 [BGL52_RS14800]

52. Acetamide amidohydrolase, EC 3.5.1.4
   Acetamide + H2O -> Acetate + Ammonium  (cytosol)
   Genes: COBRAProtein686 [BGL52_RS15390]

53. catalase, EC 1.11.1.21, 1.11.1.6
   2 Hydrogen peroxide -> 2 H2O + O2  (cytosol)
   Genes: COBRAProtein687 [BGL52_RS13665]

54. 4-(cytidine 5'-diphospho)-2-C-methyl-D-erythritol kinase, EC 2.7.1.148
   4-(cytidine 5'-diphospho)-2-C-methyl-D-erythritol + ATP -> 2-phospho-4-(cytidine 5'-diphospho)-2-C-methyl-D-erythritol + ADP + H+  (cytosol)
   Genes: COBRAProtein699 [BGL52_RS13220]

55. cysteine desulfurase / selenocysteine lyase, EC 4.4.1.16
   H+ + Pyridoxine phosphate + Selenocysteine -> L-Alanine + Pyridoxal 5'-phosphate + Selenide  (cytosol)
   Genes: COBRAProtein538 [BGL52_RS06285]

56. O3 acetyl L serine thiosulfate 2 amino 2 carboxyethyltransferase reducing L cysteine forming, EC 2.5.1.47
   O-Acetyl-L-serine + Selenide -> Acetate + Selenocysteine  (cytosol)
   Genes: COBRAProtein593 [BGL52_RS02565]

Genes: COBRAProtein69, COBRAProtein68, COBRAProtein70, COBRAProtein67, COBRAProtein71, COBRAProtein102, COBRAProtein126, COBRAProtein161, COBRAProtein163, COBRAProtein194, COBRAProtein195, COBRAProtein307, COBRAProtein362, COBRAProtein369, COBRAProtein368, COBRAProtein371, COBRAProtein370, COBRAProtein384, COBRAProtein192, COBRAProtein385, COBRAProtein415, COBRAProtein433, COBRAProtein436, COBRAProtein452, COBRAProtein456, COBRAProtein453, COBRAProtein455, COBRAProtein457, COBRAProtein458, COBRAProtein454, COBRAProtein502, COBRAProtein503, COBRAProtein538, COBRAProtein554, COBRAProtein555, COBRAProtein61, COBRAProtein40, COBRAProtein556, COBRAProtein590, COBRAProtein491, COBRAProtein593, COBRAProtein596, COBRAProtein495, COBRAProtein35, COBRAProtein190, COBRAProtein168, COBRAProtein624, COBRAProtein625, COBRAProtein629, COBRAProtein630, COBRAProtein591, COBRAProtein438, COBRAProtein649, COBRAProtein655, COBRAProtein632, COBRAProtein681, COBRAProtein666, COBRAProtein686, COBRAProtein687, COBRAProtein689, COBRAProtein699